Pathway figure: Exploration and breakthrough in the mode of intervertebral disc cell death may lead to significant advances in treatments for intervertebral disc degeneration
Paper: Exploration and breakthrough in the mode of intervertebral disc cell death may lead to significant advances in treatments for intervertebral disc degeneration. Heng Chen, et al. J Orthop Surg Res. 2024;19(NA). PMC11619685, F1
Automatic matches of the figure's words to Homo sapiens gene names (unchecked): TNF, FADD, CAT, BCL2A1, BAD, BID, ATF6, BAX

Caption: The extrinsic pathway of apoptosis is activated in response to stimuli such as TNF and FAS
